NFkB (Nuclear factor kappa-B)
Signalling relations curated in SPIKE. Organism: Homo sapiens.
RELA inserted twice

Complex with members: NFkB_sub_I, NFkB_sub_II, RELA
Upstream: PTEN inhibits (-) NFkB by indirect, acting on NFkB_sub_II [Vasudevan 2004, PMID 14729949]
Upstream: ERK activates (+) NFkB by transcription regulation, acting on NFKB1 [Naor 2007, PMID 17138645]
Upstream: DNA-PK activates (+) NFkB by phosphorylation, acting on NFkB_sub_I [Sabatel 2011, PMID 21872579]
Upstream: CARM1 activates (+) NFkB, acting on RELB [Covic 2005, PMID 15616592]
Upstream: CASP3 inhibits (-) NFkB by proteolytic processing, acting on RELA [Ravi 1998, PMID 9500443]
Upstream: SIRT6 inhibits (-) NFkB by deacetylation, acting on RELA [Salminen 2009, PMID 19408108]
Upstream: IL10 inhibits (-) NFkB, acting on RELA. In the absence of an activating stimulus such as TNF-alpha, IL-10 specifically induces the nuclear translocation of repressive
p50/p50 homodimers, which compete with proinflammatory p65/p50 heterodimers for DNA binding to NF-KB promoter sites on inflammatory genes such as IL-6 or MIP-2alpha. In the presence of a stimulus such as TNF-alpha, IL-10 can suppress nuclear translocation and DNA binding of
p65/p50 heterodimers by inhibiting IKK activity and thus delaying degradation of IKB. [Asadullah 2003, PMID 12773629]
Upstream: NKRF inhibits (-) NFkB by physical interaction, acting on NFkB_sub_I [Nourbakhsh 1999, PMID 10562553]
Upstream: CREBBP activates (+) NFkB, acting on RELB [Yamamoto 2003, PMID 12789342]
Upstream: SIRT1 inhibits (-) NFkB by deacetylation, acting on RELB [Salminen 2009, PMID 19408108] [Salminen 2008, PMID 18193389] [Yeung 2004, PMID 15152190]
Upstream: TLE5 inhibits (-) NFkB by physical interaction, acting on RELA [Tetsuka 2000, PMID 10660609]
Upstream: TXN activates (+) NFkB, acting on NFKB1 [Yuan 2009, PMID 18786561]
Upstream: RPS6KA4 activates (+) NFkB by phosphorylation, acting on RELA [Jacks 2010, PMID 19933278]
Upstream: Glutathione activates (+) NFkB, acting on RELB [Ando 2008, PMID 18586825]
Upstream: NFKBIA inhibits (-) NFkB by physical interaction, acting on NFkB_sub_I [Zheng 2011, PMID 21135870]
Upstream: APEX1 activates (+) NFkB by physical interaction, acting on RELB [Lukosz 2009, PMID 19737086] [Vascotto 2009, PMID 19180539]
Upstream: STAT3 activates (+) NFkB by physical interaction, acting on RELA [Chen 2008, PMID 18448488]
Upstream: Ras GTPases activates (+) NFkB, acting on NFkB_sub_II [Cory S 2002, PMID 12209154]
Upstream: AKT1 activates (+) NFkB by phosphorylation, acting on NFkB_sub_II [Wang 2004, PMID 15184909]
Upstream: IkB inhibits (-) NFkB by physical interaction [Pan 2000, PMID 10644043]
Downstream: NFkB activates (+) MMP14 by transcription regulation [Han 2001, PMID 11112697]
Downstream: NFkB activates (+) SELE by transcription regulation [Min 1997, PMID 9317150]
Downstream: NFkB activates (+) MMP9 by transcription regulation [Ma 2004, PMID 15169910]
Downstream: NFkB activates (+) WNT5A by transcription regulation [Blumenthal 2006, PMID 16601243] [Katoh 2009, PMID 19424602]
Downstream: NFkB activates (+) TNIP1 by transcription regulation. Based on computational promoter analysis and induction by LPS treatment
Downstream: NFkB activates (+) RIPK2 by transcription regulation. Based on computational promoter analysis and induction by LPS treatment
Downstream: NFkB activates (+) MAP3K8 by transcription regulation. Based on computational promoter analysis and induction by LPS treatment
Downstream: NFkB activates (+) ISG20 by transcription regulation [Espert 2004, PMID 15064705]
Downstream: NFkB activates (+) SOCS1 by transcription regulation [Shuai 2003, PMID 14668806]
Downstream: NFkB activates (+) CCL3 by transcription regulation [Grove 1993, PMID 8355682]
Downstream: NFkB activates (+) IFIT1 by transcription regulation [Doyle 2002, PMID 12354379]
Downstream: NFkB activates (+) ISG15 by transcription regulation [Doyle 2002, PMID 12354379]
Downstream: NFkB activates (+) PPM1D by transcription regulation [Lowe 2010, PMID 20007970]
Downstream: NFkB activates (+) TNFRSF10B by transcription regulation [Ravi 2001, PMID 11283615]
Downstream: NFkB activates (+) BCL2 by transcription regulation [Tamatani 1999, PMID 10085086]
Downstream: NFkB activates (+) TRAF2 by transcription regulation [wang cy 1998, PMID 9733516]
Downstream: NFkB activates (+) CFLAR by transcription regulation [Kreuz 2001, PMID 11359904]
Downstream: NFkB activates (+) BCL2L1 by transcription regulation [Tamatani 1999, PMID 10085086]
Downstream: NFkB activates (+) TNFRSF10A by transcription regulation [Ravi 2001, PMID 11283615]
Downstream: NFkB activates (+) FAS by transcription regulation [Kimura 2003, PMID 12761580]
Downstream: NFkB activates (+) LIN28A by transcription regulation [Iliopoulos 2009, PMID 19878981]
Downstream: NFkB inhibits (-) MIR29A by transcription regulation [Mott 2010, PMID 20564213]
Downstream: NFkB inhibits (-) MIR29B1 by transcription regulation [Mott 2010, PMID 20564213]
Downstream: NFkB activates (+) EGR1 by transcription regulation. E2F1 physically interacted with the RelA subunit of nuclear factor-kappaB and modulated its transactivity to fully activate EGR1 transcription [Zheng 2009, PMID 19276347]
Downstream: NFkB activates (+) TRIM63 by transcription regulation [Cai 2004, PMID 15479644]
Downstream: NFkB inhibits (-) BNIP3 by indirect. BNIP3 expression is repressed in rat ventricular myocytes
through the transcription factor nuclear factor kappa B (NFkB)
binding to the bnip3 promoter.19 This is due to recruitment of
histone deacetylase (HDAC)-1 by NFkB to the promoter
leading to suppression of hypoxia-induced cell death [Burton 2009, PMID 19136941]
Downstream: NFkB activates (+) FAIM2 by transcription regulation [Beier 2005, PMID 16033886]
Downstream: NFkB activates (+) RHOA by transcription regulation [Goto 2009, PMID 20006706]
Downstream: NFkB activates (+) FCER2 by transcription regulation [Richards 1994, PMID 8144928]
Downstream: NFkB activates (+) ELAVL1 by transcription regulation [Kang 2008, PMID 18824170]
Downstream: NFkB activates (+) IL18 by transcription regulation [Chandrasekar 2003, PMID 12684057] [Suk 2001, PMID 11377701]
Downstream: NFkB activates (+) IL15 by transcription regulation [Washizu 1998, PMID 9601937]
Downstream: NFkB activates (+) IL1B by transcription regulation [Cogswell 1994, PMID 8021507] [Hiscott 1993, PMID 8413223]
Downstream: NFkB activates (+) TNF by transcription regulation. Drouet 1991: in human premonocytic cell line Zuckerman 1991: in primary macrophagesTrede 1995: in murine macrophages [Trede 1995, PMID 7608567] [Drouet 1991, PMID 1715367] [Zuckerman 1991, PMID 1916897]
Downstream: NFkB activates (+) CXCL10 by transcription regulation [Baker 2003, PMID 12697414] [Majumder 1998, PMID 9788276] [Borgland 2000, PMID 10756005]
Downstream: NFkB activates (+) PTGDS by transcription regulation [Fujimori 2003, PMID 12488457]
Downstream: NFkB activates (+) B2M by transcription regulation [Drew 1993, PMID 8468472] [Li 2002, PMID 12221085]
Downstream: NFkB activates (+) IL6 by transcription regulation. Sparacio 1992: in U-937 monocytic cells and HeLa cells Schwaninger 1999: in primary rat astrocytes Libermann 1990: in murine astrocytes [Sparacio 1992, PMID 1644898] [Libermann 1990, PMID 2183031] [Schwaninger 1999, PMID 10501190]
Downstream: NFkB activates (+) CXCL8 by transcription regulation. Smith 2001: in U-937 and THP macrophage-like cells D'Angio 2004: in human fibroblasts [Smith 2001, PMID 11418672] [D'Angio 2004, PMID 12909591]
Downstream: NFkB activates (+) IRF1 by transcription regulation [Harada 1994, PMID 7507207]
Downstream: NFkB activates (+) CCL5 by transcription regulation [Lee 2000, PMID 10926836] [Lebovic 2001, PMID 11600537] [Li 2001, PMID 11295116]
Downstream: NFkB activates (+) CCL2 by transcription regulation [Thibeault 2001, PMID 11343293] [Dwarakanath 2004, PMID 15081318] [Kutlu 2003, PMID 12540607]
Downstream: NFkB activates (+) CSF3 by transcription regulation [Hierholzer 2002, PMID 11995880] [Shin 1999, PMID 10343541]
Downstream: NFkB activates (+) VCAM1 by transcription regulation [Costanzo 2003, PMID 12704649]
Downstream: NFkB activates (+) PTGS2 by transcription regulation [Catley 2003, PMID 12860389] [Wu 2003, PMID 12529332] [D'Acquisto 1997, PMID 9414121]
Downstream: NFkB activates (+) DUSP1 by transcription regulation [Wang 2008, PMID 18508759]
Downstream: NFkB activates (+) CCND1 by transcription regulation [Joyce 1999, PMID 10464245]
Downstream: NFkB activates (+) CCL20 by transcription regulation [Kwon JH 2003, PMID 12414801]
Downstream: NFkB activates (+) CD83 by transcription regulation [Dudziak D 2003, PMID 12857898]
Downstream: NFkB activates (+) CXCL1 by transcription regulation [Dhawan P 2002, PMID 12101257]
Downstream: NFkB activates (+) IER3 by transcription regulation [Wu MX 1998, PMID 9703517]
Downstream: NFkB activates (+) NOS2 by transcription regulation. A549 cells [Marks-Konczalik 1998, PMID 9712833]
Downstream: NFkB activates (+) GADD45B by transcription regulation [Jin R 2002, PMID 12162804]
Downstream: NFkB activates (+) TNFAIP3 by transcription regulation [Verstrepen 2010, PMID 20599425] [He KL 2002, PMID 12167698]
Downstream: NFkB activates (+) BIRC3 by transcription regulation [Hong SY 2000, PMID 10751398]
Downstream: NFkB activates (+) IRF4 by transcription regulation [Grumont RJ 2000, PMID 10770796]
Downstream: NFkB activates (+) BCL2A1 by transcription regulation [Zong WX 1999, PMID 10049353]
Downstream: NFkB activates (+) TLR2 by transcription regulation [Musikacharoen T 2001, PMID 11254708]
Downstream: NFkB activates (+) CXCL2 by transcription regulation [ohtsuka t 1996, PMID 8576166]
Downstream: NFkB activates (+) ICAM1 by transcription regulation [van de Stolpe A 1994, PMID 7907090]
Downstream: NFkB activates (+) BIRC2 by transcription regulation [wang cy 1998, PMID 9733516]
Downstream: NFkB activates (+) NFKB1 by transcription regulation [ten rm 1992, PMID 1740105]
Downstream: NFkB activates (+) NFKBIA by transcription regulation [Ito CY 1994, PMID 7937093]
Downstream: NFkB activates (+) MADCAM1 by transcription regulation [Takeuchi M 1995, PMID 7724598]
Downstream: NFkB activates (+) NFKB2 by transcription regulation [lombardi l 1995, PMID 7541912]
Downstream: NFkB activates (+) CSF2 by transcription regulation [pastore s 2000, PMID 11121152]
Downstream: NFkB activates (+) GSTP1 by transcription regulation [xia C 1996, PMID 8546677]
Downstream: NFkB activates (+) CD48 by transcription regulation [wolf i 1998, PMID 9786883]
Downstream: NFkB activates (+) FASLG by transcription regulation [Kasibhatla 1998, PMID 9660938] [matsui k 1998, PMID 9759866] [kasibhatla s 1999, PMID 9873041]
Downstream: NFkB inhibits (-) TNF by transcription regulation [baer m 1998, PMID 9742085]
Downstream: NFkB activates (+) PENK by transcription regulation [Rattner a 1991, PMID 1990263]
Downstream: NFkB activates (+) IL10 by transcription regulation [Mori n 1996, PMID 8704212]
Downstream: NFkB activates (+) IFNB1 by transcription regulation [kirchhoff s 1999, PMID 10215868]
Downstream: NFkB activates (+) IL12B by transcription regulation [Murphy TL 1995, PMID 7565674]
Interacts with: CARM1 [PMID 15616592]; MEN1 (IP) [PMID 16997566]